Organism: Homo sapiens

Receptors in cell-cell communication lists:
- EGFR (Epidermal growth factor receptor): listed by MetaLinksDB; metabolite binding; score 828
- EPHA2 (Ephrin type-A receptor 2): listed by MetaLinksDB; metabolite binding; score 800
- EPHA5 (Ephrin type-A receptor 5): listed by MetaLinksDB; metabolite binding; score 814
- EPHA7 (Ephrin type-A receptor 7): listed by MetaLinksDB; metabolite binding; score 800
- EPHB3 (Ephrin type-B receptor 3): listed by MetaLinksDB; metabolite binding; score 817
- ERBB2 (Receptor tyrosine-protein kinase erbB-2): listed by MetaLinksDB; metabolite binding; score 824; score 825
- ESR1 (Estrogen receptor): listed by MetaLinksDB; metabolite binding; score 819; score 822
- FLT1 (Vascular endothelial growth factor receptor 1): listed by MetaLinksDB; metabolite binding; score 800
- GPR152 (Probable G protein-coupled receptor 152): listed by MetaLinksDB; metabolite binding; score 717
- GRM3 (Metabotropic glutamate receptor 3): listed by MetaLinksDB; metabolite binding; score 800
- GUCY1A1 (Guanylate cyclase soluble subunit alpha-1): listed by MetaLinksDB; metabolite binding; score 450
- GUCY1A2 (Guanylate cyclase soluble subunit alpha-2): listed by MetaLinksDB; metabolite binding; score 450
- GUCY1B1 (Guanylate cyclase soluble subunit beta-1): listed by MetaLinksDB; metabolite binding; score 450
- GUCY2C (Guanylyl cyclase C): listed by MetaLinksDB; metabolite binding; score 692; score 691
- GUCY2D (Retinal guanylyl cyclase 1): listed by MetaLinksDB; metabolite binding; score 675
- GUCY2F (Retinal guanylyl cyclase 2): listed by MetaLinksDB; metabolite binding; score 675
- IFNAR2 (Interferon alpha/beta receptor 2): listed by MetaLinksDB; metabolite binding; score 818
- IFNGR1 (Interferon gamma receptor 1): listed by MetaLinksDB; metabolite binding; score 800
- IL22RA1 (Interleukin-22 receptor subunit alpha-1): listed by MetaLinksDB; metabolite binding; score 800
- ITGA2 (Integrin alpha-2): listed by MetaLinksDB; metabolite binding; score 865
- ITGA2B (Integrin alpha-IIb): listed by MetaLinksDB; metabolite binding; score 816; score 817
- ITGAL (Integrin alpha-L): listed by MetaLinksDB; metabolite binding; score 822
- ITGAM (Integrin alpha-M): listed by MetaLinksDB; metabolite binding; score 859
- ITGAV (Integrin alpha-V): listed by MetaLinksDB; metabolite binding; score 800
- ITGAX (Integrin alpha-X): listed by MetaLinksDB; metabolite binding; score 850
- ITGB2 (Integrin beta-2): listed by MetaLinksDB; metabolite binding; score 800
- ITGB4 (Integrin beta-4): listed by MetaLinksDB; metabolite binding; score 800
- KCNH2 (Voltage-gated inwardly rectifying potassium channel KCNH2): listed by MetaLinksDB; metabolite inhibition; score 753
- MERTK (Tyrosine-protein kinase Mer): listed by MetaLinksDB; metabolite binding; score 800
- MET (Hepatocyte growth factor receptor): listed by MetaLinksDB; metabolite binding; score 800
- NGFR (Tumor necrosis factor receptor superfamily member 16): listed by MetaLinksDB; metabolite binding; score 810
- NLRP4 (NACHT, LRR and PYD domains-containing protein 4): listed by MetaLinksDB; metabolite binding; score 800
- NPR1 (Atrial natriuretic peptide receptor 1): listed by MetaLinksDB; metabolite binding; score 811
- NPR2 (Atrial natriuretic peptide receptor 2): listed by MetaLinksDB; metabolite binding; score 735
- NPR3 (Atrial natriuretic peptide receptor 3): listed by MetaLinksDB; metabolite binding; score 886
- NTRK1 (High affinity nerve growth factor receptor): listed by MetaLinksDB; metabolite binding; score 816
- OPRD1 (Delta-type opioid receptor): listed by MetaLinksDB; metabolite binding; score 874; metabolite activation
- OPRK1 (Kappa-type opioid receptor): listed by MetaLinksDB; metabolite binding; score 855; metabolite activation
- OPRM1 (Mu-type opioid receptor): listed by MetaLinksDB; metabolite binding; score 984; metabolite activation
- PPARG (Peroxisome proliferator-activated receptor gamma): listed by MetaLinksDB; metabolite binding; score 823
- PTPRB (Receptor-type tyrosine-protein phosphatase beta): listed by MetaLinksDB; metabolite binding; score 800
- PTPRD (Receptor-type tyrosine-protein phosphatase delta): listed by MetaLinksDB; metabolite binding; score 868
- PTPRE (Receptor-type tyrosine-protein phosphatase epsilon): listed by MetaLinksDB; metabolite binding; score 800
- PTPRF (Receptor-type tyrosine-protein phosphatase F): listed by MetaLinksDB; metabolite binding; score 359
- PTPRG (Receptor-type tyrosine-protein phosphatase gamma): listed by MetaLinksDB; metabolite binding; score 817
- PTPRJ (Receptor-type tyrosine-protein phosphatase eta): listed by MetaLinksDB; metabolite binding; score 800
- PTPRN2 (Receptor-type tyrosine-protein phosphatase N2): listed by MetaLinksDB; metabolite binding; score 800
- PTPRO (Receptor-type tyrosine-protein phosphatase O): listed by MetaLinksDB; metabolite binding; score 800
- PTPRR (Receptor-type tyrosine-protein phosphatase R): listed by MetaLinksDB; metabolite binding; score 800
- RIGI (Antiviral innate immune response receptor RIG-I): listed by MetaLinksDB; metabolite binding; score 814
- ROR2 (Tyrosine-protein kinase transmembrane receptor ROR2): listed by MetaLinksDB; metabolite binding; score 800
- RXRB (Retinoic acid receptor RXR-beta): listed by MetaLinksDB; metabolite binding; score 800
- RYR1 (Ryanodine receptor 1): listed by MetaLinksDB; metabolite activation; score 754
- RYR2 (Ryanodine receptor 2): listed by MetaLinksDB; metabolite activation; score 806; score 791
- SLC17A1 (Sodium-dependent phosphate transport protein 1): listed by MEBOCOST; metabolite transporter
- SLC6A8 (Sodium- and chloride-dependent creatine transporter 1): listed by MetaLinksDB; metabolite activation; score 915
- TNFRSF10B (Tumor necrosis factor receptor superfamily member 10B): listed by MetaLinksDB; metabolite binding; score 800
- TNFRSF11A (Tumor necrosis factor receptor superfamily member 11A): listed by MetaLinksDB; metabolite binding; score 814
- TNFRSF11B (Tumor necrosis factor receptor superfamily member 11B): listed by MetaLinksDB; metabolite binding; score 795
- TNFRSF6B (Tumor necrosis factor receptor superfamily member 6B): listed by MetaLinksDB; metabolite binding; score 800

Ligand: Chloride ion